Glycolysis in Clostridium perfringens (strain ATCC 13124 / DSM 756 / JCM 1290 / NCIMB 6125 / NCTC 8237 / Type A)

Class: Carbohydrate degradation

Sub-pathway: D-glyceraldehyde 3-phosphate and glycerone phosphate from D-glucose
Step 2 of 4: Glucose-6-phosphate isomerase, gene pgi (CPF_2549), UniProt Q0TN51, EC 5.3.1.9
  alpha-D-glucose 6-phosphate = beta-D-fructose 6-phosphate [RHEA:11816]
  Location: Cytoplasm
  Evidence for the pathway: by sequence model

Sub-pathway: D-glyceraldehyde 3-phosphate from glycerone phosphate
Step 1 of 1: Triosephosphate isomerase, gene tpiA (CPF_1509), UniProt Q0TQY8, EC 5.3.1.1
  D-glyceraldehyde 3-phosphate = dihydroxyacetone phosphate [RHEA:18585]
  Location: Cytoplasm
  Function: Involved in the gluconeogenesis. Catalyzes stereospecifically the conversion of dihydroxyacetone phosphate (DHAP) to D-glyceraldehyde-3-phosphate (G3P).
  Evidence for the pathway: by sequence model

Sub-pathway: pyruvate from D-glyceraldehyde 3-phosphate
Step 2 of 5: Phosphoglycerate kinase, gene pgk (CPF_1510), UniProt Q0TQY7, EC 2.7.2.3
  (2R)-3-phosphoglycerate + ATP = (2R)-3-phospho-glyceroyl phosphate + ADP [RHEA:14801]
  Location: Cytoplasm
  Evidence for the pathway: by sequence model
Step 3 of 5: 2,3-bisphosphoglycerate-independent phosphoglycerate mutase, gene gpmI (CPF_1508), UniProt Q0TQY9, EC 5.4.2.12
  (2R)-2-phosphoglycerate = (2R)-3-phosphoglycerate [RHEA:15901]
  Cofactors: Mn(2+)
  Evidence for the pathway: by sequence model
Step 4 of 5: Enolase, gene eno (CPF_1505), UniProt Q0TQZ2, EC 4.2.1.11
  (2R)-2-phosphoglycerate = phosphoenolpyruvate + H2O [RHEA:10164]
  Cofactors: Mg(2+)
  Location: Cytoplasm. Secreted. Cell surface
  Evidence for the pathway: by sequence model
